# beta-1,4-Poly-N-acetyl-D-glucosamine(n+2) + H2O <=> Chitobiose + beta-1,4-Poly-N-acetyl-D-glucosamine(n)
KEGG reaction R06082

[Equation]
beta-1,4-Poly-N-acetyl-D-glucosamine(n+2) + H2O <=> Chitobiose + beta-1,4-Poly-N-acetyl-D-glucosamine(n)

[Compounds]
- H2O (C00001, H2O)
- Chitobiose (C01674, C16H28N2O11)

[Enzymes]
- chitinase (EC 3.2.1.14)

[Comment]
- Same as: R02334
